Pathway figure: Pivotal Role of Phytohormones and Their Responsive Genes in Plant Growth and Their Signaling and Transduction Pathway under Salt Stress in Cotton
Paper: Pivotal Role of Phytohormones and Their Responsive Genes in Plant Growth and Their Signaling and Transduction Pathway under Salt Stress in Cotton. Irshad Ahmad, et al. Int J Mol Sci. 2022 Jul;23(13):7339. PMC9266544, F2

Caption: The regulatory roles of seed priming with GA in mitigating salt stress. Salt enters the plants through the roots, which creates toxic effects on the plants due to the accumulation of sodium (Na+). The higher availability of Na+ in soils makes the plants more susceptible to osmotic pressure, ion toxicity, and nutrient imbalances. Seed priming with GA before sowing can protect the seeds from germination through to maturity and enhance the crop yield.
